Organism: Homo sapiens
Source: UniProt tissue, tissue

Members (4):
- CSE1L, GSDMB, NCAPH, PKM

Category: Proliferating cells